Automatic matches of the figure's words to Homo sapiens gene names (unchecked): FGF21, ANGPTL3, MANF, FNDC4, GPNMB, ACVR1, LPL, KLB, CCR5, GPR19, CD44, SIRT1, UCP1, SMAD3, EBP, PPARG

Caption: The functional roles of hepatokines on adipose tissue metabolism. Metabolic beneficial or harmful hepatokines bind with and signal through their receptors on adipose tissue and influence downstream pathway, further regulate multifaceted function of adipocytes, including glucose uptake, thermogenesis, lipolysis, inflammation, fibrosis, adipogenesis, proliferation and lipogenesis, which finally modulate fat accumulation and insulin sensitivity in adipose tissue and whole-body metabolism.
Paper: Friend or foe for obesity: How hepatokines remodel adipose tissues and translational perspective. Yao Zhang, et al. Genes Dis. 2023 May;10(3):825-847. PMC10308077, F2
Pathway figure: Friend or foe for obesity: How hepatokines remodel adipose tissues and translational perspective
